A drug

Properties
* Formula: C14H22ClN3O2. 2HCl. H2O
* Exact mass: 389.1040
* Mol weight: 390.73

Efficacy
* Anti-emetic, Prokinetic, Dopamine D2 receptor antagonist

Targets
* DRD2

Pathways of the targets
* Neuroactive ligand-receptor interaction (hsa04080)
* Dopaminergic synapse (hsa04728)

Metabolism
* Enzyme: CYP2D6

Interactions
* CYP inhibition: CYP2D6

Class
* Neuropsychiatric agent
* DG01478  Dopamine antagonist
* DG01474  Dopamine D2-receptor antagonist
* Gastrointestinal agent
* DG01763  Propulsive
* DG01489  5-HT3-receptor antagonist
* DG01762  Antiemetic
* DG01783  Benzamide type antiemetic
* Metabolizing enzyme substrate
* DG01644  CYP2D6 substrate
* Metabolizing enzyme inhibitor
* DG01645  CYP2D6 inhibitor

The drug described above: Metoclopramide hydrochloride (JAN)
KEGG drug D02213
Also called: Metoclopramide dihydrochloride monohydrate; Primperan (TN); Reglan (TN)

Classification
* Anatomical Therapeutic Chemical (ATC) classification > A ALIMENTARY TRACT AND METABOLISM > A03 DRUGS FOR FUNCTIONAL GASTROINTESTINAL DISORDERS > A03F PROPULSIVES > A03FA Propulsives > A03FA01 Metoclopramide
* USP drug classification > Antiemetics > Antiemetics, Other > Metoclopramide
* USP drug classification > Gastrointestinal Agents > Gastrointestinal Agents, Other > Metoclopramide
* Therapeutic category of drugs in Japan > 2  Agents affecting individual organs > 23  Digestive organ agents > 239  Miscellaneous > 2399  Others
* Drug groups > Neuropsychiatric agent > DG01478  Dopamine antagonist > DG01474  Dopamine D2-receptor antagonist > DG00055  Metoclopramide
* Drug groups > Gastrointestinal agent > DG01763  Propulsive > DG00055  Metoclopramide
* Drug groups > Gastrointestinal agent > DG01489  5-HT3-receptor antagonist > DG00055  Metoclopramide
* Drug groups > Gastrointestinal agent > DG01762  Antiemetic > DG01783  Benzamide type antiemetic > DG00055  Metoclopramide
* Drug groups > Metabolizing enzyme substrate > DG01644  CYP2D6 substrate > DG00055  Metoclopramide
* Drug groups > Metabolizing enzyme inhibitor > DG01645  CYP2D6 inhibitor > DG00055  Metoclopramide
* Target-based classification of drugs > G Protein-coupled receptors > Rhodopsin family > Dopamine > DRD2
* Drug metabolizing enzymes and transporters [br08309.html] > Drug metabolizing enzymes

Comment
* Benzamide derivative
* Therapeutic category: 2399
* ATC code: A03FA01
* Chemical structure group: DG00055
* Product (DG00055): D00726<JP> D02213<JP> D05008<US>

Cross-references
* CAS: 5581-45-3
* PubChem: 7849273
* LigandBox: D02213
